Reaction: PMF (MNXM01) [side 1] + Arg-His-Thr (MNXM744628) [side 1] = PMF (MNXM01) [side 2] + Arg-His-Thr (MNXM744628) [side 2]
Mass and charge balanced. Transport between compartments.
Compounds:
- PMF (MNXM01; mnx:PMF), H, charge 1, SMILES [H+]
- Arg-His-Thr (MNXM744628; chebi:159033), C16H28N8O5, charge 0, SMILES C[C@@H](O)[C@H](NC(=O)[C@H](CC1=CN=CN1)NC(=O)[C@@H](N)CCCN=C(N)N)C(=O)O

The same reaction in each source database:
- BiGG: H+ [cytosol] + Arginyl-Histidyl-Threonine [cytosol] = H+ [extracellular] + Arginyl-Histidyl-Threonine [extracellular]
- VMH: h [extracellular] + Arginyl-Histidyl-Threonine [extracellular] => h [cytosol] + Arginyl-Histidyl-Threonine [cytosol]

Names: Transport of ArgHisThr, Extracellular

Source identifiers: BiGG ARGHISTHRt, VMH ARGHISTHRt
MetaNetX MNXR154729
